Embryonal Rhabdomyosarcoma
Organism: Homo sapiens
Source: DisGeNet, disease

Members (4):
- BUB1B, DMD, MYOD1, SLC67A1